Organism: Homo sapiens
Source: HTRIdb
Content: experimentally verified transcription factor binding to human genes, grouped by technique and paper

Chromatin Immunoprecipitation, PMID 12543860 (1):
FOLR2

Chromatin Immunoprecipitation, PMID 19279407 (1):
GPRC5A

Transcription factor: RARG (retinoic acid receptor gamma)
